MNXR110713: naphthalene,NADPH:oxygen oxidoreductase (RH-hydroxylating or -epoxidizing)

Reaction: naphthalene + H(+) + O2 + NADPH = (1R,2S)-naphthalene 1,2-oxide + NADP(+) + H2O
Mass and charge balanced.
Compounds:
- naphthalene (MNXM1363334; chebi:16482), C10H8, charge 0, SMILES C1=CC=C2C=CC=CC2=C1
- H(+) (MNXM1; mnx:PROTON), H, charge 1, SMILES [H+]
- O2 (MNXM735438; chebi:15379), O2, charge 0, SMILES O=O
- NADPH (MNXM738702; chebi:57783), C21H26N7O17P3, charge -4, SMILES NC(=O)C1=CN([C@@H]2O[C@H](COP(=O)([O-])OP(=O)([O-])OC[C@H]3O[C@@H](N4C=NC5=C4N=CN=C5N)[C@H](OP(=O)([O-])[O-])[C@@H]3O)[C@@H](O)[C@H]2O)C=CC1
- (1R,2S)-naphthalene 1,2-oxide (MNXM3390; chebi:33998), C10H8O, charge 0, SMILES C1=CC=C2C(=C1)C=C[C@@H]1O[C@H]21
- NADP(+) (MNXM5; chebi:58349), C21H25N7O17P3, charge -3, SMILES NC(=O)C1=CC=C[N+]([C@@H]2O[C@H](COP(=O)([O-])OP(=O)([O-])OC[C@H]3O[C@@H](N4C=NC5=C4N=CN=C5N)[C@H](OP(=O)([O-])[O-])[C@@H]3O)[C@@H](O)[C@H]2O)=C1
- H2O (WATER; mnx:WATER), H2O, charge 0, SMILES [H]O[H]
EC numbers: 1.14.14.-; 1.14.14.1 (unspecific monooxygenase)

The same reaction in each source database:
- KEGG R07000 (naphthalene,NADPH:oxygen oxidoreductase (RH-hydroxylating or -epoxidizing)): Naphthalene + NADPH + Oxygen + H+ <=> (1R,2S)-Naphthalene 1,2-oxide + NADP+ + H2O
- ModelSEED rxn04807 (naphthalene, NADPH:oxygen oxidoreductase (RH-hydroxylating or -epoxidizing); -epoxidizing); Naphthalene, NADPH:oxygen oxidoreductase (RH-hydroxylating or; R07000): NADPH + O2 + H+ + Naphthalene = H2O + NADP + (1R,2S)-Naphthalene epoxide
- VMH P4502F1: O2 + h + Nicotinamide adenine dinucleotide phosphate - reduced + naphthalene => Water + Nicotinamide adenine dinucleotide phosphate + naphthalene epoxide
